Glycolysis in Pseudomonas putida KT2440
Subsystem of iJN1463, a genome-scale metabolic model of Pseudomonas putida KT2440. It holds 18 reactions and 24 genes.

reaction | equation | compartment | EC | gene rule | PMID
Dehydrogluconokinase | 2-Dehydro-D-gluconate + ATP + 2 H+ -> 6-Phospho-2-dehydro-D-gluconate + ADP | cytosol | 2.7.1.13 | kguK [PP_3378] | -
Phosphogluconate 2 dehydrogenase | 6-Phospho-2-dehydro-D-gluconate + NADPH <-> 6-Phospho-D-gluconate + 2 H+ + NADP+ | cytosol | 1.1.1.43 | ptxD [PP_3376] | -
6-phosphogluconate dehydratase | 6-Phospho-D-gluconate -> 2-Dehydro-3-deoxy-D-gluconate 6-phosphate + H2O | cytosol | 4.2.1.12 | edd [PP_1010] | -
2-dehydro-3-deoxy-phosphogluconate aldolase | 2-Dehydro-3-deoxy-D-gluconate 6-phosphate -> Glyceraldehyde 3-phosphate + Pyruvate | cytosol | 4.1.2.14, 4.1.2.55 | eda [PP_1024] | -
Fructose-bisphosphate aldolase | D-Fructose 1,6-bisphosphate <-> Dihydroxyacetone phosphate + Glyceraldehyde 3-phosphate | cytosol | 4.1.2.13 | fba [PP_4960] | -
Pyruvate dehydrogenase | CoA + NAD+ + Pyruvate -> Acetyl-CoA + CO2 + NADH | cytosol | 1.8.1.4, 1.2.1.51, 1.2.4.1, 2.3.1.12 | (aceE [PP_0339] and aceF [PP_0338] and lpdG [PP_4187]) or (aceE [PP_0339] and aceF [PP_0338] and lpd [PP_5366]) | -
Phosphoenolpyruvate synthase | ATP + H2O + Pyruvate -> AMP + 2 H+ + Phosphoenolpyruvate + Phosphate | cytosol | 2.7.9.2 | ppsA [PP_2082] | -
Phosphoenolpyruvate carboxylase | CO2 + H2O + Phosphoenolpyruvate -> H+ + Oxaloacetate + Phosphate | cytosol | 4.1.1.31 | ppc [PP_1505] | -
Oxaloacetate decarboxylase | H+ + Oxaloacetate -> CO2 + Pyruvate | cytosol | 4.1.1.3, 1.1.1.38, 1.1.1.40 | eda [PP_1024] | -
Fructose-bisphosphatase | D-Fructose 1,6-bisphosphate + H2O -> D-Fructose 6-phosphate + Phosphate | cytosol | 3.1.3.11 | fbp [PP_5040] | -
Glucose-6-phosphate isomerase | D-Glucose 6-phosphate <-> D-Fructose 6-phosphate | cytosol | 5.3.1.9 | pgi-I [PP_1808] or pgi-II [PP_4701] | -
Beta-D-Glucose-6-phosphate NADP+ 1-oxoreductase | Beta D glucose 6 phosphate + NADP+ -> 6-phospho-D-glucono-1,5-lactone + H+ + NADPH | cytosol | 1.1.1.363, 1.1.1.49 | zwfA [PP_1022] or zwf [PP_5351] or zwfB [PP_4042] | -
6-phosphogluconolactonase | 6-phospho-D-glucono-1,5-lactone + H2O -> 6-Phospho-D-gluconate + H+ | cytosol | 3.1.1.31 | pgl [PP_1023] | -
Glucose dehydrogenase (ubiquinone-8 as acceptor) (periplasm) | D-Glucose [periplasm] + H2O [periplasm] + Ubiquinone-8 [cytosol] -> D-Gluconate [periplasm] + H+ [periplasm] + Ubiquinol-8 [cytosol] | several | - | gcd [PP_1444] | -
Gluconate 2 dehydrogenase  periplasm | D-Gluconate [periplasm] + Ubiquinone-8 [cytosol] <-> 2-Dehydro-D-gluconate [periplasm] + Ubiquinol-8 [cytosol] | several | - | PP_3382 and PP_3383 and PP_3384 | -
Gluconokinase | ATP + D-Gluconate -> 6-Phospho-D-gluconate + ADP + H+ | cytosol | 2.7.1.12 | gnuK [PP_3416] | -
Hexokinase (D-glucose:ATP) | ATP + D-Glucose -> ADP + D-Glucose 6-phosphate + H+ | cytosol | 2.7.1.1, 2.7.1.2 | glk [PP_1011] | -
Glucose 6-phosphate dehydrogenase | D-Glucose 6-phosphate + NADP+ -> 6-phospho-D-glucono-1,5-lactone + H+ + NADPH | cytosol | 1.1.1.363, 1.1.1.49 | zwfA [PP_1022] or zwf [PP_5351] or zwfB [PP_4042] | -